FDPS (Homo sapiens): relations recorded in Comparative Toxicogenomics Database
This database curates links between chemicals and genes. Its gene-to-gene pairs are inferred by rule, often only because both genes are linked to the same chemical, so the cited papers may not show a direct effect.

FDPS controls production of isopentenyl diphosphate.
FDPS has its expression controlled by FGF2 [PMID 37664457].
FDPS has its state changed by AQP7 [PMID 11972053, 32406909]; AQP9 [PMID 11972053, 19341753, 32406909]; AS3MT [PMID 28537708, 32406909]; CTSL [PMID 23968587, 32406909]; GSTO1 [PMID 16930657, 32406909]; PNP [PMID 12928150, 19248796, 32406909]; SLCO1B1 [PMID 16479312, 32406909].
FDPS is affected by 1-naphthyl isothiocyanate [PMID 27344345]; 2,2',4,4'-Tetrabromodiphenyl ether [PMID 31675489]; 2,3,7,8-tetrachlorodibenzodioxine [PMID 16054898, 20106945, 21296121, 31225620, 32109520]; 2,4,6-tribromophenol [PMID 31675489]; 2,4-dibromophenyl 2,4,6-tribromophenyl ether [PMID 31675489]; 2-amino-14,16-dimethyloctadecan-3-ol [PMID 32044396]; 4,4'-sulfonyldiphenol [PMID 34186270]; Archazolid B [PMID 25218289]; Arsenic Trioxide [PMID 27829220]; Bisphenol B [PMID 34186270]; CGP 52608 [PMID 28238834]; Copper [PMID 20971185]; Cuprizon [PMID 34122009]; Ganoderic acid A [PMID 29852127]; N-nitrosodimethylamine [PMID 17547211]; Resveratrol [PMID 19167446, 23386644]; Risedronic acid [PMID 11160603]; acrylamide [PMID 32763439]; aflatoxin B1 [PMID 19770486, 20106945, 27153756]; alendronic acid [PMID 11160603, 26073627]; antimony(0) [PMID 17547211]; arsenite(3-) [PMID 32406909]; avobenzone [PMID 31016361]; azaspiracid [PMID 28939011]; azoxystrobin [PMID 33512557].
FDPS is affected by benzatropine [PMID 34122009]; benzo[a]pyrene [PMID 19770486, 20498004, 20713471, 21632981, 22178795, 22228805 and 2 more]; beta-naphthoflavone [PMID 31225620]; bisphenol A [PMID 21786754, 30903817, 32145629, 37567409]; cadmium atom [PMID 35301059]; cadmium dichloride [PMID 24527689]; cisplatin [PMID 27594783]; clozapine [PMID 17052361]; cobalt dichloride [PMID 19320972]; copper(II) sulfate [PMID 19549813]; coumestrol [PMID 19167446]; curcumin [PMID 16713233]; cyclosporin A [PMID 20106945, 25562108, 27344345]; decabromodiphenyl ether [PMID 31675489]; deoxynivalenol [PMID 33890134]; dinophysistoxin 1 [PMID 28939011]; dipotassium bis[mu-tartrato(4-)]diantimonate(2-) trihydrate [PMID 17547211]; doxorubicin [PMID 29803840]; ethyl methanesulfonate [PMID 23649840]; formaldehyde [PMID 23649840]; hydralazine [PMID 17183730]; hydrogen peroxide [PMID 18032389]; isoquercitrin [PMID 18032389]; isotretinoin [PMID 20436886]; ivermectin [PMID 32959892].
FDPS is affected by methyl methanesulfonate [PMID 23649840]; methylarsonous acid [PMID 24625837]; methyltestosterone [PMID 27344345]; nickel dichloride [PMID 17547211]; obeticholic acid [PMID 27939613]; okadaic acid [PMID 28939011]; oleic acid [PMID 30611723]; ozone [PMID 35430440]; pamidronate [PMID 11160603, 18325729]; paracetamol [PMID 21420995, 29067470, 32479839, 33387578]; perfluorononanoic acid [PMID 32588087]; perfluorooctane-1-sulfonic acid [PMID 32588087, 36864359]; perfluorooctanoic acid [PMID 19162173, 32588087]; phenylpropanolamine [PMID 27756839]; picoxystrobin [PMID 33512557]; pinosylvin [PMID 23333577]; piroxicam [PMID 21858171]; potassium dichromate [PMID 23718831]; progesterone [PMID 18070364, 23012394]; quercetin [PMID 21632981]; quinolin-8-ol [PMID 21632981]; silicon dioxide [PMID 25351596]; simvastatin [PMID 23386644]; sodium arsenite [PMID 31532247, 34032870]; sulindac sulfide [PMID 16184548].
FDPS is affected by sunitinib [PMID 31533062]; tert-butyl hydroperoxide [PMID 15336504]; titanium dioxide [PMID 30910687]; valproic acid [PMID 17183730, 17292431, 17963808, 22045034, 23179753, 25979313 and 2 more]; zoledronic acid [PMID 11160603, 12846887, 17208200, 18325729, 19621390, 19699819 and 1 more].
FDPS is in a complex with G3BP1; RORA.